# L-leucyl-tRNALeu:L-leucyl-tRNALeu leucyltransferase (cyclizing)
KEGG reaction R10336

Equation:
2 L-Leucyl-tRNA <=> 2 tRNA(Leu) + Cyclo(L-leucyl-L-leucyl)

Compounds:
  tRNA(Leu) (C01645)
  L-Leucyl-tRNA (C02047, C21H32N6O11PR(C5H8O6PR)n)
  Cyclo(L-leucyl-L-leucyl) (C20514, C12H22N2O2)

Substrate-product pairs:
  tRNA(Leu) / L-Leucyl-tRNA (RC00055)

Enzymes:
  cyclo(L-leucyl-L-leucyl) synthase (EC 2.3.2.22)

Cross-references:
  RHEA: 46455
